smarcd1 (ZFIN:ZDB-GENE-030131-1835)
GO-CAM causal activity model. Organism: Danio rerio.

Annotated activities:
- smarcd1 acts causally upstream of or within spinal cord development [mutant phenotype: PMID 25533962]
- smarcd1 acts causally upstream of or within definitive hemopoiesis [mutant phenotype: PMID 24240475]
- smarcd1 acts causally upstream of or within somite development [mutant phenotype: PMID 25533962]
- smarcd1 acts causally upstream of or within hematopoietic progenitor cell differentiation [mutant phenotype: PMID 24240475]